Pathway figure: Model of the effects of insulin/TOR signaling on cardiac aging.The insulin/TOR signaling is necessary for normal cardiac senescence to occur
Paper: Drosophila as a model to study cardiac aging. Mayuko Nishimura, et al. Exp Gerontol. ;46(5):326-330. PMC3079765, F1

Caption: Model of the effects of insulin/TOR signaling on cardiac aging.The insulin/TOR signaling is necessary for normal cardiac senescence to occur. A critical target of that pathway is d4eBP whose negative regulation in cardiac tissue is required for normal cardiac senescence to occur (red heart). In our model cardiac aging can be delayed when d4eBP function is maintained, either by increasing dFOXO expression or by reducing insulin-TOR pathway activation (green heart).
